EC 6.3.2.45: UDP-N-acetylmuramate L-alanyl-gamma-D-glutamyl-meso-2,6-diaminoheptanedioate ligase

Other names: murein peptide ligase
Class: Ligases (EC 6.-.-.-) > Forming carbon-nitrogen bonds (EC 6.3.-.-) > Acid--amino-acid ligases (peptide synthases) (EC 6.3.2.-)
Reaction catalysed:
- UDP-N-acetyl-alpha-D-muramate + L-alanyl-gamma-D-glutamyl-meso-2,6-diaminopimelate + ATP = UDP-N-acetyl-alpha-D-muramoyl-L-alanyl-gamma-D-glutamyl-meso-2,6-diaminopimelate + ADP + phosphate + H(+)
Rhea reactions: UDP-N-acetyl-alpha-D-muramate + L-alanyl-gamma-D-glutamyl-meso-2,6-diaminopimelate + ATP = UDP-N-acetyl-alpha-D-muramoyl-L-alanyl-gamma-D-glutamyl-meso-2,6-diaminopimelate + ADP + phosphate + H(+) (RHEA:29563)
Comments:
- The enzyme catalyzes the reincorporation into peptidoglycan of the tripeptide L-alanyl-gamma-D-glutamyl-2,6-meso-diaminoheptanedioate released during the maturation and constant remodeling of this bacterial cell wall polymer that occur during cell growth and division.
- The enzyme can also use the tetrapeptide L-alanyl-gamma-D-glutamyl-meso-2,6-diaminoheptanedioyl-D-alanine or the pentapeptide L-alanyl-gamma-D-glutamyl-meso-2,6-diaminoheptanedioyl-D-alanyl-D-alanine in vivo and in vitro.
Cofactors recorded on its proteins: Mg(2+) (2)
Pathways recorded on its proteins:
- Cell wall biogenesis; peptidoglycan recycling (2)

Swiss-Prot proteins (2 in 2 organisms):
- Escherichia coli (strain K12): mpl (P37773)
- Haemophilus influenzae (strain ATCC 51907 / DSM 11121 / KW20 / Rd): mpl (P43948)
